Mdga2 (MGI:MGI:2444706)
Organism: Mus musculus
Type: Gene Ontology causal activity model

Annotated activities:
- Mdga2 acts causally upstream of or within pattern specification process [PMID 1633717]
- Mdga2 has no recorded molecular function [GO_REF:0000015]